ADAMTS15 (Homo sapiens): relations recorded in Comparative Toxicogenomics Database
Pathway Commons computed the links between genes from records about chemicals. Many just mean that two genes share a chemical or a treatment in the cited papers.

ADAMTS15 has its expression controlled by NOG [PMID 27188386].
ADAMTS15 is affected by (-)-epigallocatechin 3-gallate [PMID 22079256]; 17beta-estradiol [PMID 19484750]; Arsenic [PMID 25304211]; Arsenic Trioxide [PMID 26705709]; CGP 52608 [PMID 28238834]; S-(1,2-dichlorovinyl)-L-cysteine [PMID 33725128, 35811015]; aflatoxin B1 [PMID 30157460]; belinostat [PMID 27188386]; benzo[a]pyrene [PMID 27901495]; bisphenol A [PMID 27685785, 30951980, 32156529]; cisplatin [PMID 22023808, 27392435]; dioxygen [PMID 26516004]; dorsomorphin [PMID 27188386]; lipopolysaccharide [PMID 35811015]; mono(2-ethylhexyl) phthalate [PMID 36695872]; panobinostat [PMID 26272509, 27188386]; phenylmercury acetate [PMID 27188386]; potassium chromate [PMID 22079256]; sodium arsenite [PMID 34032870]; sulforaphane [PMID 31838189]; sunitinib [PMID 31533062]; trichostatin A [PMID 26272509, 27188386]; valproic acid [PMID 23179753, 24383497, 26272509, 27188386]; vorinostat [PMID 26272509, 27188386].
ADAMTS15 is in a complex with RORA.